Curated chemical-gene interactions, Comparative Toxicogenomics Database
Organism: Coturnix japonica

The compound binds to protein:
- THRB, TTR (PMID 13129501)

Interactions in context:
- Diethylstilbestrol inhibits the reaction [the compound binds to THRB protein] (PMID 13129501)
- 4-nonylphenol inhibits the reaction [the compound binds to TTR protein] (PMID 13129501)
- bisphenol A inhibits the reaction [the compound binds to TTR protein] (PMID 13129501)
- butylbenzyl phthalate inhibits the reaction [the compound binds to TTR protein] (PMID 13129501)
- Diethylstilbestrol inhibits the reaction [the compound binds to TTR protein] (PMID 13129501)
- ioxynil inhibits the reaction [the compound binds to TTR protein] (PMID 13129501)
- Malathion inhibits the reaction [the compound binds to TTR protein] (PMID 13129501)
- Pentachlorophenol inhibits the reaction [the compound binds to TTR protein] (PMID 13129501)

Effects on cell and tissue processes:
- [triphenyl phosphate results in increased negative regulation of thyroid hormone generation] which results in decreased abundance of the compound, in Blood (PMID 31351298)

Compound: Triiodothyronine (MeSH D014284)
